2-(1,2-Dihydroxyethyl)-TPP (cpd09421) in ModelSEED biochemistry

formula C14H21N4O9P2S, charge -1, mass 483.0; SMILES Cc1ncc(C[n+]2c(C(O)CO)sc(CCOP(=O)([O-])OP(=O)([O-])O)c2C)c(N)n1; InChIKey IVZLQSNMVFZOLQ-UHFFFAOYSA-M

Synonyms: alpha,beta-Dihydroxyethyl-TPP; alpha,beta-Dihydroxyethyl-ThDP

KEGG C13378

Formed in:
- TPP + D-Xylulose5-phosphate <=> Glyceraldehyde3-phosphate + 2-(1,2-Dihydroxyethyl)-TPP (rxn04676, EC 2.2.1.1, 2.2.1.3)
- TPP + Sedoheptulose7-phosphate <=> ribose-5-phosphate + 2-(1,2-Dihydroxyethyl)-TPP (rxn04678, EC 2.2.1.1)
- TPP + Sedoheptulose7-phosphate <=> 2-(1,2-Dihydroxyethyl)-TPP + alpha-D-Ribose 5-phosphate (rxn15640, EC 2.2.1.1)
Consumed in:
- Formaldehyde + 2-(1,2-Dihydroxyethyl)-TPP <=> TPP + Glycerone (rxn04677, EC 2.2.1.3)